Acetyl-CoA biosynthesis in Serratia proteamaculans (strain 568)

Class: Metabolic intermediate biosynthesis

Sub-pathway: acetyl-CoA from acetate
Step 1 of 2: Acetate kinase, gene ackA (Spro_3316), UniProt A8GH24, EC 2.7.2.1
  acetate + ATP = acetyl phosphate + ADP [RHEA:11352]
  Cofactors: Mg(2+), Mn(2+)
  Location: Cytoplasm
  Function: Catalyzes the formation of acetyl phosphate from acetate and ATP. Can also catalyze the reverse reaction.
  Evidence for the pathway: by sequence model
